MNXR168518: reaction in the MetaNetX namespace

Reaction: a fatty acid + a monoacylglycerol = a 1,2-diacylglycerol + H2O
Not balanced or not checked.

The same reaction in each source database:
- Rhea 44444: a 1,2-diacylglycerol + H2O = a monoacylglycerol + a fatty acid + H(+)
